Curated chemical-gene interactions, Comparative Toxicogenomics Database
Organism: Sus scrofa

The compound results in increased expression of mRNA:
- MMP9 (PMID 34019995)

Interactions in context:
- the compound inhibits the reaction [FSHB protein results in increased chemical synthesis of and results in increased secretion of Progesterone] (PMID 34019995)

Compound: 4,4'-bisphenol F (MeSH C008745)
